Kinetic measurements of one enzymatic reaction
Drosophila lebanonensis: alcohol dehydrogenase (EC 1.1.1.1).
  forward direction; recombinant; pH 9.5, 23.5 °C; Km(trans-Bicyclo[2.2.1]heptanol) 0.0016 M, concentration(trans-Bicyclo[2.2.1]heptanol) 5e-05 to 0.1 M, kcat/Km(trans-Bicyclo[2.2.1]heptanol) 3900 M^-1 s^-1, concentration(NAD+) 0.0005 M, kcat 6.3 s^-1

Reaction: NAD+ + trans-Bicyclo[2.2.1]heptanol <-> NADH + H+ + Bicyclo[2.2.1]heptanone (SABIO-RK)